# TGM2-HD complex

Organism: Homo sapiens
Source: CORUM
Purification: coimmunoprecipitation
Reference: PMID 11442349

Subunits (2):
- TGM2 (transglutaminase 2): Protein-glutamine gamma-glutamyltransferase 2
- HTT (huntingtin): Huntingtin

Functions: protein-containing complex assembly
